HASPIN
Mus musculus, iPTMnet

Note: the organism is that of the substrates

Substrates (phosphorylation sites) (3):
- H3c2 (H3 clustered histone 2): T4 (UniProt); PMID 15681610
- H3c1 (H3 clustered histone 1): T4 (UniProt); PMID 15681610
- H3-3a: T4 (UniProt); PMID 15681610
